2-Hydroxycarbamazepine
KEGG compound C16601

Properties
* Formula: C15H12N2O2
* Exact mass: 252.0899
* Mol weight: 252.27

Reactions
* Carbamazepine <=> 2-Hydroxycarbamazepine (R08317)
* 2-Hydroxycarbamazepine <=> 2-Hydroxyiminostilbene (R08318, EC 1.14.14.-)
* 2-Hydroxycarbamazepine <=> 2,3-Dihydroxycarbamazepine (R08320)

Pathways
* Drug metabolism - cytochrome P450 (map00982)

Cross-references
* CAS: 68011-66-5
* PubChem: 51090927
* ChEBI: 80596
* J-GLOBAL: J620.201B
